Reaction: acryloyl-CoA + NH4(+) = beta-alanyl-CoA
Mass and charge balanced.
Compounds:
- acryloyl-CoA (MNXM1364005; chebi:57367), C24H34N7O17P3S, charge -4, SMILES C=CC(=O)SCCNC(=O)CCNC(=O)[C@H](O)C(C)(C)COP(=O)([O-])OP(=O)([O-])OC[C@H]1O[C@@H](N2C=NC3=C2N=CN=C3N)[C@H](O)[C@@H]1OP(=O)([O-])[O-]
- NH4(+) (MNXM729302; chebi:28938), H4N, charge 1, SMILES [H][N+]([H])([H])[H]
- beta-alanyl-CoA (MNXM1371551; chebi:57362), C24H38N8O17P3S, charge -3, SMILES CC(C)(COP(=O)([O-])OP(=O)([O-])OC[C@H]1O[C@@H](N2C=NC3=C2N=CN=C3N)[C@H](O)[C@@H]1OP(=O)([O-])[O-])[C@@H](O)C(=O)NCCC(=O)NCCSC(=O)CC[NH3+]

The same reaction in each source database:
- KEGG: beta-Alanyl-CoA <=> Propenoyl-CoA + Ammonia
- Rhea: beta-alanyl-CoA = acryloyl-CoA + NH4(+)
- ModelSEED: beta-Alanyl-CoA = NH3 + Acrylyl-CoA
- ModelSEED: beta-Alanyl-CoA = Acrylyl-CoA + NH4+

Names: beta-alanyl-CoA ammonia-lyase (acryloyl-CoA-forming); R03046; beta-Alanyl-CoA ammonia-lyase; beta-Alanyl-CoA cmmonia-lyase; beta-alanyl coenzyme A ammonia-lyase; beta-alanyl-CoA ammonia-lyase
EC numbers: 4.3.1.6 (beta-alanyl-CoA ammonia-lyase)
Source identifiers: KEGG R03046, Rhea 12416, ModelSEED rxn02182, ModelSEED rxn47310
MetaNetX MNXR197867
